MNXR183468: reaction in the MetaNetX namespace

Reaction: nicotinamide + Histone-L-lysine + 2''-O-acetyl-ADP-D-ribose = Histone N6-acetyl-L-lysine + NAD(+) + H2O
Mass and charge balanced.
Compounds:
- nicotinamide (MNXM216; chebi:17154), C6H6N2O, charge 0, SMILES NC(=O)C1=CC=CN=C1
- Histone-L-lysine (MNXM729238; seedM:cpd12101), C7H14N3O2*2, charge 1, SMILES [*]NC(=O)[C@H](CCCC[NH3+])NC([*])=O
- 2''-O-acetyl-ADP-D-ribose (MNXM732228; chebi:83767), C17H23N5O15P2, charge -2, SMILES CC(=O)O[C@H]1C(O)O[C@H](COP(=O)([O-])OP(=O)([O-])OC[C@H]2O[C@@H](N3C=NC4=C(N)N=CN=C43)[C@H](O)[C@@H]2O)[C@H]1O
- Histone N6-acetyl-L-lysine (MNXM4614; keggC:C01997), C9H15N3O3*2, charge 0, SMILES [*]NC(=O)[C@H](CCCCNC(C)=O)NC([*])=O
- NAD(+) (MNXM8; chebi:57540), C21H26N7O14P2, charge -1, SMILES NC(=O)C1=CC=C[N+]([C@@H]2O[C@H](COP(=O)([O-])OP(=O)([O-])OC[C@H]3O[C@@H](N4C=NC5=C4N=CN=C5N)[C@H](O)[C@@H]3O)[C@@H](O)[C@H]2O)=C1
- H2O (WATER; mnx:WATER), H2O, charge 0, SMILES [H]O[H]

The same reaction in each source database:
- ModelSEED rxn40381: H2O + NAD + Acetylhistone = Nicotinamide + Histone-L-lysine + O-Acetyl-ADP-ribose
